MNXR175135: xenobiotic-transporting ATPase

Reaction: H(+) [side 1] + ADP [side 1] + Gentamicin B [side 2] + phosphate [side 1] = ATP [side 1] + Gentamicin B [side 1] + H2O [side 1]
Mass and charge balanced. Transport between compartments.
Compounds:
- H(+) (MNXM1; mnx:PROTON), H, charge 1, SMILES [H+]
- ADP (MNXM40333; chebi:456216), C10H12N5O10P2, charge -3, SMILES NC1=NC=NC2=C1N=CN2[C@@H]1O[C@H](COP(=O)([O-])OP(=O)([O-])[O-])[C@@H](O)[C@H]1O
- Gentamicin B (MNXM726312; chebi:198034), C19H38N4O10, charge 0, SMILES CN[C@@H]1[C@@H](O)[C@@H](O[C@@H]2[C@@H](O)[C@H](O[C@H]3O[C@H](CN)[C@@H](O)[C@H](O)[C@H]3O)[C@@H](N)C[C@H]2N)OC[C@]1(C)O
- phosphate (MNXM9; chebi:43474), HO4P, charge -2, SMILES [H]OP(=O)([O-])[O-]
- ATP (MNXM3; chebi:30616), C10H12N5O13P3, charge -4, SMILES NC1=NC=NC2=C1N=CN2[C@@H]1O[C@H](COP(=O)([O-])OP(=O)([O-])OP(=O)([O-])[O-])[C@@H](O)[C@H]1O
- H2O (WATER; mnx:WATER), H2O, charge 0, SMILES [H]O[H]
EC numbers: 3.6.3.44 (Transferred entry: 7.6.2.2)

The same reaction in each source database:
- ModelSEED rxn18833 (xenobiotic-transporting ATPase; 3.6.3.44-RXN.ce.metaexp.CPD-14217_CPD-14217; ATP phosphohydrolase (steroid-exporting); ATP phosphohydrolase (xenobiotic-exporting); MDR protein; P-glycoprotein; PDR protein; multidrug-resistance protein; pleiotropic-drug-resistance protein; steroid-transporting ATPase): H2O [inside] + ATP [inside] + gentamicin B [inside] = ADP [inside] + Phosphate [inside] + H+ [inside] + gentamicin B [outside]
